Pathway: N(7)-methylguanine-tRNA biosynthesis
Organism: Alcanivorax borkumensis (strain ATCC 700651 / DSM 11573 / NCIMB 13689 / SK2)

Class: tRNA modification

Member: tRNA (guanine-N(7)-)-methyltransferase, gene trmB (ABO_2573), UniProt Q0VLC7, EC 2.1.1.33
  guanosine(46) in tRNA + S-adenosyl-L-methionine = N(7)-methylguanosine(46) in tRNA + S-adenosyl-L-homocysteine [RHEA:42708]
  Function: Catalyzes the formation of N(7)-methylguanine at position 46 (m7G46) in tRNA.
  Evidence for the pathway: by sequence model
